Exchange reactions in Kluyveromyces marxianus
Subsystem of Kluyveromyces_marxianus-GEM, a genome-scale metabolic model of Kluyveromyces marxianus. It holds 182 reactions.

Boundary reactions, extracellular, both ways: H2O; H+; oxygen; D-glucose; ammonium; sulphate; phosphate; myo-inositol; iron; nicotinate; pyridoxine; thiamine; (R)-pantothenate; 4-aminobenzoate.
Boundary reactions, extracellular, leaves the system: (R,R)-2,3-butanediol; (R)-carnitine; (R)-lactate; (R)-mevalonate; (S)-3-methyl-2-oxopentanoate; (S)-lactate; (S)-malate; 14-demethyllanosterol; 2-isopropylmalate; 2-oxoglutarate; 2-phenylethanol; 2'-deoxyadenosine; 2'-deoxyguanosine; 2'-deoxyinosine; 2'-deoxyuridine; 3-methylbutanal; 5-aminolevulinate; 5-formyltetrahydrofolic acid; 7,8-diaminononanoate; 8-amino-7-oxononanoate; 9H-xanthine; acetaldehyde; acetate; adenine; adenosine 3',5'-bismonophosphate; adenosine; allantoate; allantoin; alpha-D-glucosamine 6-phosphate; alpha-D-glucose; ascorbate; beta-alanine; beta-D-fructose; beta-D-glucose; biotin; butanoic acid; butyrate; carbon dioxide; cellobiose; choline; citrate; cytidine; cytosine; D-alanine; D-arabinose; D-arginine; D-fructose; D-galactose; D-galacturonate; D-glucitol; D-gluconic acid; D-glucosamine; D-mannitol; D-mannose; D-ornithine; D-proline; D-ribose; D-xylose; decanoate; deoxycytidine; DL-glutamate; dTTP; episterol; ergosta-5,7,22,24(28)-tetraen-3beta-ol; ergosterol; ethanol; ethanolamine; ethyl acetate; fecosterol; FMN; folate; formate; fumarate; gamma-aminobutyrate; glutathione disulfide; glutathione; glycerol; glycolaldehyde; glyoxylate; guanine; guanosine; histamine; inosine; inulin; isoamyl acetate; isoamylol; isobutanol; isobutyl acetate; isobutyraldehyde; isocitrate; L-alanine; L-arabinitol; L-arabinose; L-arginine; L-asparagine; L-aspartate; L-citrulline; L-cysteine; L-glucitol; L-glutamate; L-glutamine; L-glycine; L-histidine; L-homoserine; L-isoleucine; L-leucine; L-lysine; L-methionine; L-ornithine; L-phenylalanine; L-proline; L-selenocysteine; L-serine; L-sorbose; L-threonine; L-tryptophan; L-tyrosine; L-valine; lactose; lanosterol; laurate; linoleate; maltose; melibiose; methanol; myristate; nitrate; nitric oxide; NMN; octanoate; oleate; oxaloacetate; palmitate; palmitoleate; pectin; phenethyl acetate; phenylacetaldehyde; potassium; putrescine; pyridoxal; pyruvate; raffinose; ribitol; riboflavin; S-adenosyl-L-methionine; sn-glycero-3-phosphocholine; sodium; spermidine; spermine; starch.
Boundary reactions, extracellular, leaves the system: stearate; succinate; sucrose; sulphite; taurine; TDP; thymidine; TMP; trehalose; uracil; urea; uridine; vitamin D2; vitamin D3; xanthosine; xylitol; zymosterol.
Boundary reactions, extracellular, closed by default: bicarbonate.